MNXR105295: Membrane phosphatidate composition based on http://www.biomedcentral.com/1752-0509/3/38

Reaction: 2 Membrane phosphatidate mixture = 76 1,2-dihexadecanoyl-sn-glycero-3-phosphate + 14 dimyristoyl phosphatidic acid + 2 3-(Phosphonooxy)-1,2-propanediyl dioctadecanoate + 4 1,2-dihexadec-9-enoyl-sn-glycerol 3-phosphate + 3 1,2-dioctadec-11-enoyl-sn-glycerol 3-phosphate
Not balanced or not checked.

The same reaction in each source database:
- BiGG pa2_ST (Membrane phosphatidate composition based on http://www.biomedcentral.com/1752-0509/3/38): 2 Membrane phosphatidate mixture = 14 1,2-ditetradecanoyl-sn-glycerol 3-phosphate + 76 1,2-dihexadecanoyl-sn-glycerol 3-phosphate + 4 1,2-dihexadec-9-enoyl-sn-glycerol 3-phosphate + 2 1,2-dioctadecanoyl-sn-glycerol 3-phosphate + 3 1,2-dioctadec-11-enoyl-sn-glycerol 3-phosphate
